pectin degradation locus of Bacteroides ovatus (PUL0306)

Experimentally studied polysaccharide utilization locus (dbCAN-PUL).
Substrate: pectin
Direction: degradation
Organism: Bacteroides ovatus
Genome: NZ_DS264584.1, 990972-1007441
Loci: BACOVA_05487-BACOVA_05495; (-GH2- GH52- SGBP- SusD-like- SusC-like- HP- GH-HTCS-)
Evidence: RT-qPCR, isothermal titration calorimetry, enzyme activity assay, gene deletion mutant and growth assay
PMID: 29255254
CAZyme families: GH147,GH2,GH53
Paper: Dietary pectic glycans are degraded by coordinated enzyme pathways in human colonic Bacteroides. 29255254, Nat Microbiol. 2018 Feb;3(2):210-219. doi: 10.1038/s41564-017-0079-1. Epub 2017 Dec 18.

The major nutrients available to human colonic Bacteroides species are glycans, exemplified by pectins, a network of covalently linked plant cell wall polysaccharides containing galacturonic acid (GalA). Metabolism of complex carbohydrates by the Bacteroides genus is orchestrated by polysaccharide utilization loci (PULs). In Bacteroides thetaiotaomicron, a human colonic bacterium, the PULs activated by different pectin domains have been identified; however, the mechanism by which these loci contribute to the degradation of these GalA-containing polysaccharides is poorly understood. Here we show that each PUL orchestrates the metabolism of specific pectin molecules, recruiting enzymes from two previously unknown glycoside hydrolase families. The apparatus that depolymerizes the backbone of rhamnogalacturonan-I is particularly complex. This system contains several glycoside hydrolases that trim the remnants of other pectin domains attached to rhamnogalacturonan-I, and nine enzymes that contribute to the degradation of the backbone that makes up a rhamnose-GalA repeating unit. The catalytic properties of the pectin-degrading enzymes are optimized to protect the glycan cues that activate the specific PULs ensuring a continuous supply of inducing molecules throughout growth. The contribution of Bacteroides spp. to metabolism of the pectic network is illustrated by cross-feeding between organisms.

Genes in order:

BACOVA_RS23965, 1-2448 (-): CAZyme, GH2
BACOVA_RS23970, 2514-3599 (-): CAZyme, GH53
BACOVA_RS23975, 3645-5399 (-): DUF5114 domain-containing protein
BACOVA_RS23980, 5423-7003 (-): transporter, TC 8.A.46.1.1
BACOVA_RS23985, 7022-9997 (-): transporter, TC 1.B.14.6.1
BACOVA_RS23990, 10221-12830 (-): CAZyme, GH147
BACOVA_RS23995, 12946-16470 (-): transcription factor, HTH_AraC,HTH_AraC,HTH_AraC,DBD-SUPERFAMILY + 0036286,DBD-SUPERFAMILY + 0035607,DBD-SUPERFAMILY + 0035607